FATB, fatty acyl-ACP thioesterases B (Arabidopsis thaliana)

Lipid-related gene in the LIPID MAPS Proteome Database (LMP010728). Gene ID 837372. UniProt Q9SJE2.

Synonyms: fatty acyl-ACP thioesterases B; T27G7.19; T27G7_19
Alternate names: fatty acyl-ACP thioesterases B
EC Number: 3.1.2.-
Summary: Encodes an acyl-acyl carrier protein thioesterase. Hydrolyzes primarily saturated acyl-ACPs with chain lengths that vary between 8 and 18 carbons. Involved in saturated fatty acid synthesis. Nuclear-encoded, plastid-targeted globular protein that is functional as dimer.
Biophysicochemical Properties: Kinetic parameters: KM=2.9 uM for myristoyl-ACP (14:0-ACP) {ECO:0000269 PubMed:12061798}; KM=4.0 uM for myristoleoyl-ACP (14:1-ACP) {ECO:0000269 PubMed:12061798}; KM=3.8 uM for palmitoyl-ACP (16:0-ACP) {ECO:0000269 PubMed:12061798}; KM=2.6 uM for palmitoleoyl-ACP (16:1-ACP) {ECO:0000269 PubMed:12061798}; KM=3.0 uM for stearoyl-ACP (18:0-ACP) {ECO:0000269 PubMed:12061798}; KM=2.6 uM for oleoyl-ACP (18:1-ACP) {ECO:0000269 PubMed:12061798}; Note=The catalytic efficiency for 16:0 is at least 2-fold higher than for other substrates.; pH dependence: Optimum pH is 9.7 {ECO:0000269 PubMed:7840673};
Catalytic Activity: Palmitoyl-[acyl-carrier-protein] + H(2)O = [acyl-carrier-protein] + palmitate. {ECO:0000269 PubMed:12061798, ECO:0000269 PubMed:7840673}.
Disruption Phenotype: Retarded growth, deformed seeds with low rate of germination and reduced levels of palmitate and stearate. {ECO:0000269 PubMed:12671095, ECO:0000269 PubMed:18263779, ECO:0000269 PubMed:18326828}.
Function: Plays an essential role in chain termination during de novo fatty acid synthesis. Possesses high thioesterase activity for palmitoyl-ACP versus other acyl-ACPs. Substrate preference is 16:0 > 18:1 > 18:0 > 16:1. Plays an essential role in the supply of saturated fatty acids necessary for plant growth and seed development. Contributes to 16:0 production particularly in flowers. May be involved in the synthesis of long chain fatty acid. {ECO:0000269 PubMed:10859193, ECO:0000269 PubMed:12061798, ECO:0000269 PubMed:12671095, ECO:0000269 PubMed:15531590, ECO:0000269 PubMed:18263779, ECO:0000269 PubMed:18326828, ECO:0000269 PubMed:7840673}.
Similarity: Belongs to the acyl-ACP thioesterase family. {ECO:0000305}.
Subcellular Location: Plastid, chloroplast {ECO:0000305}.
Tissue Specificity: Highly expressed in flowers. Expressed in roots, leaves, stems, siliques and seeds. {ECO:0000269 PubMed:10859193, ECO:0000269 PubMed:7840673}.
KEGG pathways: Fatty acid biosynthesis; Fatty acid metabolism; Metabolic pathways
BioCyc pathways: palmitoleate biosynthesis II
GO function: ACP phosphopantetheine attachment site binding involved in fatty acid biosynthetic process (IDA); acyl-[acyl-carrier-protein] hydrolase activity (IDA)
GO process: fatty acid biosynthetic process (IMP)
GO component: chloroplast (IEA); plastid (TAS)
Domains: Acyl-ACP thioesterase; Acyl-ACP-thioesterase, N-terminal; HotDog domain